TCA cycle

39 reactions in ModelSEED biochemistry, ordered through shared intermediates.

1. (S)-malate:NAD+ oxidoreductase (rxn00248): NAD + L-Malate <=> NADH + Oxaloacetate + H+. EC 1.1.1.299, 1.1.1.37; dG'0 5.6 +/- 1.1 kcal/mol (openTECR)
2. acetyl-CoA:oxaloacetate C-acetyltransferase (thioester-hydrolysing) (rxn00256): CoA + H+ + Citrate <=> H2O + Acetyl-CoA + Oxaloacetate. EC 2.3.3.1, 2.3.3.16, 2.3.3.3, 4.1.3.7; dG'0 8.6 +/- 0.5 kcal/mol (openTECR)
3. RXN-8807.c (rxn25164): Acetyl-CoA + Succinate <=> Acetate + Succinyl-CoA. EC 2.8.3.18; dG'0 -1.5 +/- 1.5 kcal/mol (dGPredictor)
4. succinyl-CoA:acetoacetate CoA-transferase (rxn00290): Succinyl-CoA + Acetoacetate <=> Succinate + Acetoacetyl-CoA. EC 2.8.3.5; dG'0 3.2 +/- 0.5 kcal/mol (openTECR)
5. Succinate:CoA ligase (ADP-forming) (rxn00285): ATP + CoA + Succinate <=> ADP + Phosphate + Succinyl-CoA. EC 6.2.1.5; dG'0 0.8 +/- 0.0 kcal/mol (openTECR)
6. dihydrolipoyllysine-residue succinyltransferase (rxn25982): Succinyl-CoA + Oxo-glutarate-dehydrogenase-DH-lipoyl <=> CoA + Oxo-glutarate-dehydro-suc-DH-lipoyl. EC 2.3.1.61
7. Succinate:CoA ligase (GDP-forming) (rxn00306): CoA + Succinate + GTP <=> Phosphate + GDP + Succinyl-CoA. EC 6.2.1.4; dG'0 0.2 +/- 0.2 kcal/mol (openTECR)
8. 2-Oxoglutarate dehydrogenase complex (rxn08094): NAD + CoA + 2-Oxoglutarate <=> NADH + CO2 + Succinyl-CoA. EC 1.2.1.M9, 1.2.4.2, 1.8.1.4, 2.3.1.61
9. acetyl-CoA:glyoxylate C-acetyltransferase (thioester-hydrolysing, carboxymethyl-forming) (rxn00330): CoA + H+ + L-Malate <=> H2O + Acetyl-CoA + Glyoxalate. EC 2.3.3.9, 4.1.3.2; dG'0 8.1 +/- 0.5 kcal/mol (eQuilibrator)
10. isocitrate glyoxylate-lyase (succinate-forming) (rxn15045): D-threo-Isocitric acid <=> Succinate + Glyoxalate. EC 4.1.3.1; dG'0 2.9 +/- 1.0 kcal/mol (openTECR)
11. (S)-malate hydro-lyase (fumarate-forming) (rxn00799): L-Malate <=> H2O + Fumarate. EC 4.2.1.2; dG'0 0.9 +/- 0.1 kcal/mol (openTECR)
12. FRD (rxn20745): Fumarate + Menaquinols <=> Succinate + Menaquinones. EC 1.3.5.4
13. RXNI-3.c (rxn27006): L-Malate + Menaquinones <=> Oxaloacetate + Menaquinols. EC 1.1.5.4
14. FAD-dependent malate dehydrogenase (rxn36757): L-Malate + Vitamin K1 <=> Oxaloacetate + Phytonadiol. EC 1.1.5.4
15. FAD-dependent malate dehydrogenase (rxn36758): L-Malate + p-Benzosemiquinone <=> Oxaloacetate + H+ + Quinol. EC 1.1.5.4
16. FAD-dependent malate dehydrogenase (rxn36759): L-Malate + 2-Demethylmenaquinone 8 <=> Oxaloacetate + 2-Demethylmenaquinol 8. EC 1.1.5.4
17. FAD-dependent malate dehydrogenase (rxn36760): L-Malate + Demethylphylloquinone <=> Oxaloacetate + 3-phytyl-1,4-naphtoquinol. EC 1.1.5.4
18. L-Aspartate:2-oxoglutarate aminotransferase (rxn00260): 2-Oxoglutarate + L-Aspartate <=> L-Glutamate + Oxaloacetate. EC 2.6.1.1; dG'0 1.1 +/- 0.1 kcal/mol (openTECR)
19. L-Glutamate:NADP+ oxidoreductase (deaminating) (rxn00184): H2O + NADP + L-Glutamate <=> NADPH + NH3 + 2-Oxoglutarate + H+. EC 1.4.1.3, 1.4.1.4; dG'0 8.4 +/- 0.6 kcal/mol (openTECR)
20. 2-Oxoglutarate carboxy-lyase (rxn00203): 2-Oxoglutarate + H+ => CO2 + 4-Oxobutanoate. EC 4.1.1.71; dG'0 -4.1 +/- 0.9 kcal/mol (Group contribution)
21. Succinate-semialdehyde:NADP+ oxidoreductase (rxn00509): H2O + NADP + 4-Oxobutanoate => NADPH + Succinate + 2 H+. EC 1.2.1.16, 1.2.1.79; dG'0 -8.0 +/- 0.7 kcal/mol (eQuilibrator)
22. citrate hydro-lyase (cis-aconitate-forming) (rxn00974): Citrate <=> H2O + cis-Aconitate. EC 4.2.1.3, 4.2.1.4; dG'0 1.8 +/- 0.1 kcal/mol (openTECR)
23. isocitrate hydro-lyase (cis-aconitate-forming) (rxn15280): D-threo-Isocitric acid <=> H2O + cis-Aconitate. EC 4.2.1.3; dG'0 0.4 +/- 0.1 kcal/mol (openTECR)
24. FAD-dependent malate dehydrogenase (rxn08900): L-Malate + Ubiquinone-8 => Oxaloacetate + Ubiquinol-8. EC 1.1.5.4, 1.1.99.16
25. fumarate reductase complex (i.e. FRD, involved in anaerobic respiration, repressed in aerobic respiration) (rxn09272): Succinate + Ubiquinone-8 => Fumarate + Ubiquinol-8. EC 1.3.5.1, 1.3.99.1
26. Isocitrate:NADP+ oxidoreductase (decarboxylating) (rxn15022): NADP + D-threo-Isocitric acid <=> NADPH + CO2 + 2-Oxoglutarate. EC 1.1.1.42
27. 2-oxoglutarate ferredoxin oxidoreductase (rxn17399): CoA + 2-Oxoglutarate + 2 Oxidized-ferredoxins <=> CO2 + H+ + Succinyl-CoA + 2 Reduced-ferredoxins. EC 1.2.7.3
28. Isocitrate:NAD+ oxidoreductase (decarboxylating) (rxn15056): NAD + D-threo-Isocitric acid <=> NADH + CO2 + 2-Oxoglutarate. EC 1.1.1.286, 1.1.1.41
29. alpha-ketoglutarate dehydrogenase (rxn17746): 2-Oxoglutarate + H+ + Oxo-glutarate-dehydrogenase-lipoyl <=> CO2 + Oxo-glutarate-dehydro-suc-DH-lipoyl. EC 1.2.4.2
30. FAD-dependent malate dehydrogenase (rxn20069): L-Malate + Quinones <=> Oxaloacetate + Reduced-Quinones. EC 1.1.5.4
31. phosphate:oxaloacetate carboxy-lyase (phosphorylating) (rxn20508): Phosphoenolpyruvate + H2CO3 => Phosphate + Oxaloacetate. EC 4.1.1.31; dG'0 -8.3 +/- 1.5 kcal/mol (dGPredictor)
32. fumarate reductase complex (i.e. FRD, involved in anaerobic respiration, repressed in aerobic respiration) (rxn27229): Succinate + Ubiquinones <=> Fumarate + Ubiquinols. EC 1.3.5.1
33. FAD-dependent malate dehydrogenase (rxn36761): L-Malate + Ubiquinone-9 => Oxaloacetate + ubiquinol(9). EC 1.1.5.4
34. FAD-dependent malate dehydrogenase (rxn36762): L-Malate + Ubidecarenone => Oxaloacetate + ubiquinol(10). EC 1.1.5.4
35. fumarate reductase complex (i.e. FRD, involved in anaerobic respiration, repressed in aerobic respiration) (rxn37562): Succinate + Ubiquinone-9 => Fumarate + ubiquinol(9). EC 1.3.5.1
36. fumarate reductase complex (i.e. FRD, involved in anaerobic respiration, repressed in aerobic respiration) (rxn37563): Succinate + Ubidecarenone => Fumarate + ubiquinol(10). EC 1.3.5.1
37. unnamed reaction (rxn41717): Succinate + ETR-Quinones <=> Fumarate + ETR-Quinols
38. unnamed reaction (rxn48263): L-Malate + ETR-Quinones <=> Oxaloacetate + ETR-Quinols
39. RXN-12912.c (rxn23242): 2-Oxoglutarate + H+ + Aminated-Amine-Donors <=> L-Glutamate + Deaminated-Amine-Donors. EC 2.6.1.-

Classes: Generation of Precursor Metabolite and Energy

Contains: acetate formation from acetyl-CoA (succinate); glyoxylate cycle; L-aspartate biosynthesis; L-aspartate degradation I; L-aspartate degradation II; L-glutamate biosynthesis III; partial TCA cycle (obligate autotrophs); superpathway of glyoxylate bypass and TCA; TCA cycle I (prokaryotic); TCA cycle II (plants and fungi); TCA cycle III (animals); TCA cycle IV (2-oxoglutarate decarboxylase); TCA cycle V (2-oxoglutarate:ferredoxin oxidoreductase); TCA cycle VII (acetate-producers); TCA cycle VIII (helicobacter)